2-Oxo-3-hydroxy-4-phosphobutanoate (cpd03606) in ModelSEED biochemistry

formula C4H4O8P, charge -3, mass 212.0; SMILES O=C([O-])C(=O)[C@H](O)COP(=O)([O-])[O-]; InChIKey MZJFVXDTNBHTKZ-UWTATZPHSA-K

Synonyms: (3R)-3-Hydroxy-2-oxo-4-phosphonooxybutanoate; (3R)-3-hydroxy-2-oxo-4 phosphonooxybutanoate; (3R)-3-hydroxy-2-oxo-4 phosphooxybutanoate; (3R)-3-hydroxy-2-oxo-4-(phosphonatoooxy)butanoate; (R)-3-hydroxy-2-oxo-4-phosphooxybutanoate; 3-hydroxy-4-phospho-hydroxy-alpha-ketobutyrate; alpha-Keto-3-hydroxy-4-phosphobutyrate

KEGG C06054; MetaCyc 3OH-4P-OH-ALPHA-KETOBUTYRATE; ChEBI 58538; BiGG ohpb

Formed in:
- NAD + 4-Phosphoerythronate <=> NADH + H+ + 2-Oxo-3-hydroxy-4-phosphobutanoate (rxn02939, EC 1.1.1.290)
- 2-Oxoglutarate + 4-(Phosphonooxy)-threonine <=> L-Glutamate + 2-Oxo-3-hydroxy-4-phosphobutanoate (rxn03445, EC 2.6.1.52)
Consumed in:
- L-Glutamate + 2-Oxo-3-hydroxy-4-phosphobutanoate <=> 2-Oxoglutarate + 4-(Phosphonooxy)-L-threonine (rxn20631, EC 2.6.1.52)